Left side:
- (1S,8R,14S)-6,9-dioxo-15,17-diazatetracyclo[12.2.2.1(3,7).1(8,12)]icosa-3(20),4,6,10,12(19)-tetraen-7-ide [(1S,8R,14S)-6,9-dioxo-15,17-diazatetracyclo[12.2.2.13,7.18,12]icosa-3(20),4,6,10,12(19)-tetraen-17-ium-7-ide]: CHEBI:146147; formula C18H20N2O2, charge 0; SMILES O=C1C=CC2=C[C@@H]1[c-]1cc(ccc1=O)C[C@H]1CN[C@H](C[NH2+]1)C2
- 2 x NADPH [NADPH(4−)]: CHEBI:57783; formula C21H26N7O17P3, charge -4; SMILES NC(=O)C1=CN([C@@H]2O[C@H](COP(=O)([O-])OP(=O)([O-])OC[C@H]3O[C@@H](n4cnc5c(N)ncnc54)[C@H](OP(=O)([O-])[O-])[C@@H]3O)[C@@H](O)[C@H]2O)C=CC1
- 3 x H(+) [hydron]: CHEBI:15378; formula H, charge 1; SMILES [H+]
Right side:
- (1S,7R,8R,14S)-15,17-diazatetracyclo[12.2.2.1(3,7).1(8,12)]icosa-3(20),12(19)-diene-6,9-dione [(1S,7R,8R,14S)-6,9-dioxo-15,17-diazatetracyclo[12.2.2.13,7.18,12]icosa-3(20),12(19)-dien-15-ium]: CHEBI:146146; formula C18H25N2O2, charge 1; SMILES O=C1CCC2=C[C@@H]1[C@H]1C=C(CCC1=O)C[C@H]1CN[C@H](C[NH2+]1)C2
- 2 x NADP(+) [NADP(3−)]: CHEBI:58349; formula C21H25N7O17P3, charge -3; SMILES NC(=O)c1ccc[n+]([C@@H]2O[C@H](COP(=O)([O-])OP(=O)([O-])OC[C@H]3O[C@@H](n4cnc5c(N)ncnc54)[C@H](OP(=O)([O-])[O-])[C@@H]3O)[C@@H](O)[C@H]2O)c1
Reaction SMILES (left to right): [H][C@]12C=C(C=CC1=O)C[C@H]1C[NH2+][C@H](CN1)CC1=C[C-]2C(=O)C=C1.NC(=O)C1=CN([C@@H]2O[C@H](COP(=O)([O-])OP(=O)([O-])OC[C@H]3O[C@@H](N4C=NC5=C4N=CN=C5N)[C@H](OP(=O)([O-])[O-])[C@@H]3O)[C@@H](O)[C@H]2O)C=CC1.NC(=O)C1=CN([C@@H]2O[C@H](COP(=O)([O-])OP(=O)([O-])OC[C@H]3O[C@@H](N4C=NC5=C4N=CN=C5N)[C@H](OP(=O)([O-])[O-])[C@@H]3O)[C@@H](O)[C@H]2O)C=CC1.[H+].[H+].[H+]>>[H][C@]12C=C(CCC1=O)C[C@H]1C[NH2+][C@H](CN1)CC1=C[C@@]2([H])C(=O)CC1.NC(=O)C1=CC=C[N+]([C@@H]2O[C@H](COP(=O)([O-])OP(=O)([O-])OC[C@H]3O[C@@H](N4C=NC5=C4N=CN=C5N)[C@H](OP(=O)([O-])[O-])[C@@H]3O)[C@@H](O)[C@H]2O)=C1.NC(=O)C1=CC=C[N+]([C@@H]2O[C@H](COP(=O)([O-])OP(=O)([O-])OC[C@H]3O[C@@H](N4C=NC5=C4N=CN=C5N)[C@H](OP(=O)([O-])[O-])[C@@H]3O)[C@@H](O)[C@H]2O)=C1
Status: approved, chemically balanced.

Literature: PMID:27690412

These participants make up RHEA:62948: (1S,8R,14S)-6,9-dioxo-15,17-diazatetracyclo[12.2.2.1(3,7).1(8,12)]icosa-3(20),4,6,10,12(19)-tetraen-7-ide + 2 NADPH + 3 H(+) = (1S,7R,8R,14S)-15,17-diazatetracyclo[12.2.2.1(3,7).1(8,12)]icosa-3(20),12(19)-diene-6,9-dione + 2 NADP(+)
